Dichlorvos
Capra hircus, Comparative Toxicogenomics Database, MeSH D004006

Dichlorvos results in decreased activity of protein:
- ACHE, BCHE (PMID 16293993)
